Pathway figure: Biological pathways graph for sulforaphane + risperidone treatment
Paper: A systematic computational analysis of pharmacological options in neuroinflammatory-induced autism spectrum disorder in children: A potential for drug repositioning. Manel Ismail, et al. J Biol Methods. 2025;12(4). PMC12709514, F4
Text mining of the figure suggests these Homo sapiens genes: GABPA, NFE2L2, NFKB1, SEMA6A, EPHB2, MAPK1, MAPK3, IL6, IL18, TNF

Caption: Biological pathways graph for sulforaphane + risperidone treatment. The numbers point to a given category level as follows: (i) Treatement; (ii) Compound; (iii) Pathway information; (iv) Compound global pathway; (v) Associated drugs; (vi) Observed effects.Abbreviations: ERK: Extracellular signal-regulated kinase; IL-1β: Interleukin 1 beta; IL-6: Interleukin 6; NF-κB: Nuclear factor kappa B; Nrf2: Nuclear factor erythroid 2-related factor 2; TNF-α: Tumor necrosis factor-alpha
